Pathway figure: Plausible biosynthetic pathway of the 8–10′ dimers
Paper: Resveratrol oligomer structure in Dipterocarpaceaeous plants. Tetsuro Ito. J Nat Med. 2020;74(4):619-637. PMC7456419, Fig. 2
Text mining of the figure suggests these Homo sapiens genes: ATM
